Reaction: ATP + GGLHRHGSIINAAEEI <-> ADP + GGLHRHGpSIINAAEEI (SABIO-RK)

Saccharomyces cerevisiae: protein kinase C (EC 2.7.11.13), PKC1 (P24583). Source: Protein kinase C in yeast. Characteristics of the Saccharomyces cerevisiae PKC1 gene product (PMID 8207004).
  GGLHRHGSIINAAEEI + ATP => GGLHRHGpSIINAAEEI + ADP; cofactor Mg2+; recombinant; 30 °C; Km(GGLHRHGSIINAAEEI) 0.000127 M, concentration(ATP) 5e-05 M, concentration(Mg2+) 0.01 M